# IscR regulon

Organism: Sphingopyxis alaskensis RB2256
Source: RegPrecise 3
Regulator type: Transcription factor
Regulation mode: activator (repressor)
Size: 9 genes in 1 operons
Method: comparative genomics reconstruction; positions are relative to the first gene's start codon

Regulated operons:
Operon iscR-sufB-ycjD-ycjD-sufC-sufD-sufS-sufT-sufA
  Site: TAAGTGGAGTAATTTACTCTAGTTA at -55 (score 5.6)
  iscR (Sala_0675): Iron-sulfur cluster regulator IscR
  sufB (Sala_0674): Iron-sulfur cluster assembly protein SufB
  ycjD (Sala_0673): Conserved hypothetical protein
  ycjD (Sala_0672): Conserved hypothetical protein
  sufC (Sala_0671): Iron-sulfur cluster assembly ATPase protein SufC
  sufD (Sala_0670): Iron-sulfur cluster assembly protein SufD
  sufS (Sala_0669): Cysteine desulfurases, SufS subfamily
  sufT (Sala_0668): Iron sulfur cluster assembly protein SufT
  sufA (Sala_0667): Iron binding protein SufA for iron-sulfur cluster assembly

Biological process: Iron-sulfur cluster biogenesis
Effector: Iron-sulfur cluster redox state
Regulator family: Rrf2
Regulator locus tag: Sala_0675
Regulog: IscR - Sphingomonadales
